MicroRNAs expressed in periodontitis and their target in alveolar bone
The Role of Epigenetic Functionalization of Implants and Biomaterials in Osseointegration and Bone Regeneration—A Review . Farah Asa’ad, et al. Molecules. 2020 Dec;25(24):5879. PMC7763898, F2

MicroRNAs expressed in periodontitis and their target in alveolar bone. The illustration briefly demonstrates the influence of bacterial biofilm on the expression of miRNAs. When tissues are exposed to bacterial lipopolysaccharide (LPS), expressed miRNAs can increase the sensitivity of toll-like receptors (TLRs) or can target NF-κB signaling pathway or can mediate endotoxin tolerance through modulation of mitogen-activated protein kinase (MAPK) pathway. MiRNAs 21, 31, 148, and 223 are positive regulators of osteoclastogenesis and osteoclastic differentiation. MiRNAs 34, 125, 141, 146, and 155 are negative regulators of osteoclastogenesis and osteoclastic differentiation. From Asa’ad et al., 2019, Eur J Oral Sci. Reproduced with permission from John Wiley and Sons. Copyright 2019.

Possible Homo sapiens genes, matched automatically to the figure's text: NFIA, PDCD4, MITF, RHOA, MAFB
